Regulated entity: Frizzled
Type: protein family
Organism: Homo sapiens
Identifier: SIGNOR-PF11
Members: FZD9, FZD6, FZD7, FZD5, FZD2, FZD8, FZD3, FZD4, FZD10, FZD1

Curated causal relations that act on it:
WNT1 (Proto-oncogene Wnt-1) up-regulates the activity of Frizzled (protein family) by binding.
  Evidence (PMID 18697834): Wnt1, Wnt3a and Wnt5a all induced a statistically greater degree of proliferation than control cells
  Evidence (PMID 16936075; Mus musculus, muscle): Here, we report that the Wnt signal is transduced in muscle progenitor cells by at least two Frizzled (Fz) receptors (Fz1 and/or Fz6)

WNT11 (Protein Wnt-11) up-regulates the activity of Frizzled (protein family) by binding.
  Evidence (PMID 16273260; Homo sapiens, lung cancer cell, melanoma cell): Human wnt5a, wnt5b and wnt11 are non-canonical wnt ligands transducing pcp signals through fzd3 or fzd6 receptors.

WNT3A (Protein Wnt-3a) up-regulates the activity of Frizzled (protein family) by binding.
  Evidence (PMID 18697834): Wnt1, Wnt3a and Wnt5a all induced a statistically greater degree of proliferation than control cells
  Evidence (PMID 21078818; Homo sapiens): Ligands such as wnt1, wnt3a, and wnt8 couple the seventransmembrane domain receptor frizzled (fzd) and the single-membrane-spanning low-density receptor-related protein 5/6 (lrp5/6) to activate wnt Beta-catenin signaling.

WNT5A (Protein Wnt-5a) up-regulates the activity of Frizzled (protein family) by binding.
  Evidence (PMID 18697834): Wnt1, Wnt3a and Wnt5a all induced a statistically greater degree of proliferation than control cells
  Evidence (PMID 16273260; Homo sapiens): Human wnt5a, wnt5b and wnt11 are non-canonical wnt ligands transducing pcp signals through fzd3 or fzd6 receptors.

WNT7A (Protein Wnt-7a) up-regulates the activity of Frizzled (protein family) by binding.
  Evidence (PMID 15578921; Homo sapiens): Wnt proteins bind to the frizzled receptors and lrp5/6 co-receptors, and through stabilizing the critical mediator betBeta-catenin, initiate a complex signaling cascade that plays an important role in regulating cell proliferation and differentiation.

Wnt (protein family: WNT10B, WNT7A, WNT9A, WNT9B, WNT11, WNT1, WNT2, WNT5A, WNT3, WNT3A, WNT4, WNT7B, WNT2B, WNT8B, WNT10A, WNT8A, WNT5B, WNT16, WNT6) up-regulates the activity of Frizzled (protein family) by binding.
  Evidence (PMID 23290138; Homo sapiens): Wnt proteins bind to the frizzled receptors and lrp5/6 co-receptors, and through stabilizing the critical mediator betBeta-catenin, initiate a complex signaling cascade that plays an important role in regulating cell proliferation and differentiation.